Pathway: adenosylcobalamin biosynthesis
Organism: Yersinia pestis bv. Antiqua (strain Antiqua)

Class: Cofactor biosynthesis

Sub-pathway: precorrin-2 from uroporphyrinogen III
Step 1 of 1: Siroheme synthase, gene cysG (YPA_3311), UniProt Q1C2P9, EC 2.1.1.107, 1.3.1.76, 4.99.1.4
  uroporphyrinogen III + 2 S-adenosyl-L-methionine = precorrin-2 + 2 S-adenosyl-L-homocysteine + H(+) [RHEA:32459]
  precorrin-2 + NAD(+) = sirohydrochlorin + NADH + 2 H(+) [RHEA:15613]
  siroheme + 2 H(+) = sirohydrochlorin + Fe(2+) [RHEA:24360]
  Evidence for the pathway: by sequence model

Sub-pathway: sirohydrochlorin from precorrin-2
Step 1 of 1: Siroheme synthase, gene cysG (YPA_3311), UniProt Q1C2P9, EC 2.1.1.107, 1.3.1.76, 4.99.1.4
  uroporphyrinogen III + 2 S-adenosyl-L-methionine = precorrin-2 + 2 S-adenosyl-L-homocysteine + H(+) [RHEA:32459]
  precorrin-2 + NAD(+) = sirohydrochlorin + NADH + 2 H(+) [RHEA:15613]
  siroheme + 2 H(+) = sirohydrochlorin + Fe(2+) [RHEA:24360]
  Function: Multifunctional enzyme that catalyzes the SAM-dependent methylations of uroporphyrinogen III at position C-2 and C-7 to form precorrin-2 via precorrin-1. Then it catalyzes the NAD-dependent ring dehydrogenation of precorrin-2 to yield sirohydrochlorin. Finally, it catalyzes the ferrochelation of sirohydrochlorin to yield siroheme.
  Evidence for the pathway: by sequence model
